# ACD
Organism: Homo sapiens
Identifier: Q96AP0
Protein name: Adrenocortical dysplasia protein homolog

Regulation collected from pathway and interaction resources:
NEK6 (Serine/threonine-protein kinase Nek6) activates ACD [PhosphoSite, SIGNOR, iPTMnet; PMID 27396482]
RNF8 (E3 ubiquitin-protein ligase RNF8) activates ACD [SIGNOR; PMID 22101936]
Polyubiquitination at Lys147 by RNF8 [SIGNOR; PMID 22101936]
Phosphorylation at Ser169 by NEK6 [PhosphoSite, SIGNOR; PMID 27396482]
Binding partners, no direction known: LLGL1 [HPRD, SPIKE; PMID 16169070, 16713569]; POT1 [BioGRID, HINT, HPRD, IntAct, Lit-BM-17, SPIKE; PMID 26365187, 15181449, 15231715, 15383534, 16880378, 17632522, 26496610, 28393830, 28393832, 33961781, 35140887, 37215005, 17237767, 17237768, 16189514, 21044950, 31515488, 16713569]; TERF2 [HINT, SPIKE; PMID 15231715, 15383534, 16880378, 17145710]; USP7 [HPRD, SPIKE; PMID 16713569]; XRCC6 [HPRD, SPIKE; PMID 16169070, 16713569]

Intercellular roles and location: intracellular